Organism: Mus musculus
Source: PhosphoSitePlus regulatory sites

Modified sites with a known effect (2):
- S246 phosphorylation: CPRLRIFsHPNVLPV | domain PK_Tyr_Ser-Thr | function: enzymatic activity, induced | PMID 28739876
- S343 phosphorylation: SMADVKFsFQCPGRM | domain PK_Tyr_Ser-Thr | function: enzymatic activity, induced | PMID 25098415

Protein: Ilk (integrin linked kinase)
Protein type: EC 2.7.11.1; KINASE; Kinase, protein; Protein kinase, Ser/Thr (non-receptor); Protein kinase, TKL
UniProt: O55222
